Heparan sulfate N-acetyl-alpha-D-glucosaminide
KEGG compound C04649

Reactions
  Acetyl-CoA + Heparan sulfate alpha-D-glucosaminide <=> CoA + Heparan sulfate N-acetyl-alpha-D-glucosaminide (R04466, EC 2.3.1.78)
